olodaterol
Homo sapiens, Comparative Toxicogenomics Database, MeSH C549647

Olodaterol affects the expression of mRNA:
- ADRB2 (PMID 24705868)

Olodaterol results in increased expression of mRNA:
- ADRB2 (PMID 22483689)

Olodaterol results in decreased expression of mRNA:
- EDN1 (PMID 22796455)

Interactions in context:
- Cycloheximide inhibits the reaction [olodaterol affects the expression of ADRB2 mRNA] (PMID 24705868)
- EDN1 protein promotes the reaction [olodaterol results in increased expression of ADRB2 mRNA] (PMID 22483689)
- ICI 118551 inhibits the reaction [olodaterol affects the expression of ADRB2 mRNA] (PMID 24705868)
- olodaterol promotes the reaction [EDN1 protein results in increased expression of ADRB2 mRNA] (PMID 22483689)
- 2'-O-methyl-8-(4-chlorophenylthio)cAMP inhibits the reaction [olodaterol results in decreased expression of EDN1 mRNA] (PMID 22796455)
- ICI 118551 inhibits the reaction [olodaterol results in decreased expression of EDN1 mRNA] (PMID 22796455)
- N(6)-benzyl-cyclic adenosine 5'-monophosphate inhibits the reaction [olodaterol results in decreased expression of EDN1 mRNA] (PMID 22796455)
- olodaterol inhibits the reaction [Oxotremorine results in increased expression of EDN1 mRNA] (PMID 22796455)
- olodaterol inhibits the reaction [TGFB1 protein results in increased expression of EDN1 mRNA] (PMID 22796455)
